CYP2E1, cytochrome P450, family 2, subfamily E, polypeptide 1 (Macaca mulatta)

Lipid-related gene in the LIPID MAPS Proteome Database (LMP013981). Gene ID 678688. UniProt Q6GUQ4.

Alternate names: cytochrome P450 2E1; CYPIIE1; cytochrome P450 CYP2E1; 4-nitrophenol 2-hydroxylase;
Map Location: chromosome:9
EC Number: 1.14.13.-
Catalytic Activity: 4-nitrophenol + NADPH + O(2) = 4-nitrocatechol + NADP(+) + H(2)O.
Cofactor: Name=heme; Xref=ChEBI:CHEBI:30413; Evidence= ;
Function: Metabolizes several precarcinogens, drugs, and solvents to reactive metabolites.
Induction: By ethanol.
Similarity: Belongs to the cytochrome P450 family.
Subcellular Location: Endoplasmic reticulum membrane; Peripheral membrane protein. Microsome membrane; Peripheral membrane protein.
KEGG pathways: Arachidonic acid metabolism; Chemical carcinogenesis; Drug metabolism - cytochrome P450; Linoleic acid metabolism; Metabolic pathways; Metabolism of xenobiotics by cytochrome P450; Non-alcoholic fatty liver disease (NAFLD); Steroid hormone biosynthesis
GO function: heme binding (ISS); iron ion binding (IEA); oxidoreductase activity, acting on paired donors, with incorporation or reduction of molecular oxygen, NAD(P)H as one donor, and incorporation of one atom of oxygen (IEA); oxidoreductase activity, acting on paired donors, with incorporation or reduction of molecular oxygen, reduced flavin or flavoprotein as one donor, and incorporation of one atom of oxygen (IEA)
GO component: endoplasmic reticulum (IEA); membrane (IEA)
Domains: Cytochrome P450; Cytochrome P450, E-class, group I; Cytochrome P450, E-class, group I, CYP2E-like; Cytochrome P450, conserved site